Reaction: holo-[ACP] + malonyl-CoA = CoA + carboxyacetyl-[acyl-carrier protein]
Not balanced or not checked.
Compounds:
- holo-[ACP] (MNXM1091285; rheaG:9685)
- malonyl-CoA (MNXM1106093; chebi:57384), C24H33N7O19P3S, charge -5, SMILES CC(C)(COP(=O)([O-])OP(=O)([O-])OC[C@H]1O[C@@H](N2C=NC3=C2N=CN=C3N)[C@H](O)[C@@H]1OP(=O)([O-])[O-])[C@@H](O)C(=O)NCCC(=O)NCCSC(=O)CC(=O)[O-]
- CoA (MNXM727276; chebi:57287), C21H32N7O16P3S, charge -4, SMILES CC(C)(COP(=O)([O-])OP(=O)([O-])OC[C@H]1O[C@@H](N2C=NC3=C2N=CN=C3N)[C@H](O)[C@@H]1OP(=O)([O-])[O-])[C@@H](O)C(=O)NCCC(=O)NCCS
- carboxyacetyl-[acyl-carrier protein] (MNXM731937; chebi:17330), C3H3O3S*, charge 0, SMILES [*]SC(=O)CC(=O)O

The same reaction in each source database:
- Rhea: holo-[ACP] + malonyl-CoA = malonyl-[ACP] + CoA

Names: [acyl-carrier-protein] S-malonyltransferase
EC numbers: 2.3.1.39 ([acyl-carrier-protein] S-malonyltransferase)
Source identifiers: Rhea 41792
MetaNetX MNXR168056
